Organism: Mus musculus
Assembly: Heterotetramer.

Components:
1. heme (CHEBI:30413), 4 copies
2. Hba (Hemoglobin subunit alpha, UniProt P01942), 2 copies
3. Hbb-b2 (Hemoglobin subunit beta-2, UniProt P02089), 2 copies

Evidence: biological system reconstruction evidence based on paralogy evidence used in manual assertion (ECO:0005546)
References: PMID 16765986, PMID 33830076, PMID 7518430, PMID 8292032

Complex: Hemoglobin HbA complex, variant HBB2
Complex Portal accession: CPX-2924
Also called: Haemoglobin HbA complex; Hba-Hbb_b2 complex; Hba-Hbb_b2 heterotetramer; adult hemoglobin HbA complex

Adult hemoglobin A (HbA) is expressed in erythrocytes in the bone marrow. Binds oxygen in the lungs and transports it to the various peripheral tissues. Transports CO2 from cells back to the lungs. It replaces embryonic haemoglobin zeta-epsilon (CPX-2939) during late pregnancy.

Properties: Two alpha chains and two beta chains. Each chain has a heme b group attached to it containing either an Fe2+ or Fe3+ ion. Oxygen only binds to Fe2+ ions, not Fe3+ ions. While CO2 and protons bind directly to the protein chains and therefore do not directly compete with oxygen binding to the heme b groups both molecules have major allosteric effects on oxygen binding.

Gene Ontology: carbon dioxide transport (GO:0015670); oxygen transport (GO:0015671); nitric oxide transport (GO:0030185); hemoglobin complex (GO:0005833); oxygen carrier activity (GO:0005344); nitric oxide binding (GO:0070026); oxygen binding (GO:0019825); carbon dioxide binding (GO:1902670)